Automatic matches of the figure's words to Homo sapiens gene names (unchecked): NCOA3, ANIB1, ACTR2, ANGPTL2, AICDA, PITX2, NR2F2, ANGPTL1, ACTR1A, ARFRP1, APOBEC2, RP1

Caption: Synthesis of melanin by means of the DHN pathway. Proteins of A. fumigatus responsible for each of the steps are indicated. Note that absence of particular enzymes and/or modification of melanin precursors will result in melanin-like pigments with colours other than brown/black. (Adapted from , , ).
Paper: Development in Aspergillus. P. Krijgsheld, et al. Stud Mycol. 2013 Mar 15;74(1):1-29. PMC3563288, F10
Pathway figure: Synthesis of melanin by means of the DHN pathway
